# IL2 signalling
Organism: Mus musculus
Source: CellChatDB v2

Ligand -> receptor pairs (+ joins subunits):
- Il2 -> Il2ra+Il2rb+Il2rg (secreted signaling; KEGG: mmu04060)
- Il2 -> Il2rb+Il2rg (secreted signaling; KEGG: mmu04060)
- Il4 -> Il4ra+Il2rg (secreted signaling; KEGG: mmu04060)
- Il7 -> Il7r+Il2rg (secreted signaling; KEGG: mmu04060)
- Il9 -> Il9r+Il2rg (secreted signaling; KEGG: mmu04060)
- Il15 -> Il15ra+Il2rb+Il2rg (secreted signaling; KEGG: mmu04060)
- Il21 -> Il21r+Il2rg (secreted signaling; KEGG: mmu04060)
- Tslp -> Il7r+Crlf2 (secreted signaling; KEGG: mmu04060)

Ligand-side genes: Il15 (Interleukin-15); Il2 (Interleukin-2); Il21 (Interleukin-21); Il4 (Interleukin-4); Il7 (Interleukin-7); Il9 (Interleukin-9); Tslp (Thymic stromal lymphopoietin)
Receptor genes: Crlf2 (Cytokine receptor-like factor 2); Il15ra (Interleukin-15 receptor subunit alpha); Il21r (Interleukin-21 receptor); Il2ra (Interleukin-2 receptor subunit alpha); Il2rb (Interleukin-2 receptor subunit beta); Il2rg (Cytokine receptor common subunit gamma); Il4ra; Il7r (Interleukin-7 receptor subunit alpha); Il9r (Interleukin-9 receptor)